Organism: Homo sapiens

Regulation collected from pathway and interaction resources:
AR (Androgen receptor) regulates transcription of [this gene product] [HTRIdb; PMID 20610535]

Intercellular roles and location: intracellular

Target: KRTAP4-8
Identifier: Q9BYQ9
Protein name: Keratin-associated protein 4-8